Automatic matches of the figure's words to Homo sapiens gene names (unchecked): PTEN, ILK, RICTOR, MTOR, ULK1, EIF2A, EIF4E
Automatic matches of the figure's words to Mus musculus gene names (unchecked): Pten, Ilk, Rictor, Mtor, Ulk1, Eif2a, Eif4e

Caption: Model of the signaling pathway in tested melanoma cells. Red color—inhibition signals, black color—stimulation signals. (A) Mechanism of the ILK regulation of translation and autophagy in melanoma cells. (B) The influence of siILK and CQ treatment melanoma signaling.
Paper: Inhibition Effect of Chloroquine and Integrin-Linked Kinase Knockdown on Translation in Melanoma Cells. Dorota Gil, et al. Int J Mol Sci. 2021 Apr;22(7):3682. PMC8037356, F7
Pathway figure: The signaling pathway in tested melanoma cells
